# YtrA regulon

Organism: Clostridium butyricum 5521
Source: RegPrecise 3
Regulator type: Transcription factor
Size: 4 genes in 1 operons
Method: comparative genomics reconstruction; positions are relative to the first gene's start codon

Regulated operons:
- Cbei_1884-ytrA-ytrB-ytrC. Site: AGGTGTACTAGTTCAAATAGTACACCT at -48 (score 6.7). Genes: Cbei_1884 (CBY_1391): hypothetical protein; ytrA (CBY_1392): Transcriptional regulator, GntR family; ytrB (CBY_1393): ABC-type transport system, ATPase component; ytrC (CBY_1394): ABC-type transport system, permease component.

Biological process: Multidrug resistance; Multidrug efflux; Antibiotic resistance
Regulator family: GntR/Others
Regulator locus tag: CBY_1392
Regulog: YtrA - Clostridia-1
